L-lysine biosynthesis via DAP pathway in Pseudomonas aeruginosa (strain LESB58)

Class: Amino-acid biosynthesis

Sub-pathway: (S)-tetrahydrodipicolinate from L-aspartate
Step 4 of 4: 4-hydroxy-tetrahydrodipicolinate reductase, gene dapB (PLES_51441), UniProt B7V1H1, EC 1.17.1.8
  (S)-2,3,4,5-tetrahydrodipicolinate + NAD(+) + H2O = (2S,4S)-4-hydroxy-2,3,4,5-tetrahydrodipicolinate + NADH + H(+) [RHEA:35323]
  (S)-2,3,4,5-tetrahydrodipicolinate + NADP(+) + H2O = (2S,4S)-4-hydroxy-2,3,4,5-tetrahydrodipicolinate + NADPH + H(+) [RHEA:35331]
  Location: Cytoplasm
  Function: Catalyzes the conversion of 4-hydroxy-tetrahydrodipicolinate (HTPA) to tetrahydrodipicolinate.
  Evidence for the pathway: by sequence model

Sub-pathway: LL-2,6-diaminopimelate from (S)-tetrahydrodipicolinate (succinylase route)
Step 3 of 3: Succinyl-diaminopimelate desuccinylase, gene dapE (PLES_41591), UniProt B7UX27, EC 3.5.1.18
  N-succinyl-(2S,6S)-2,6-diaminopimelate + H2O = (2S,6S)-2,6-diaminopimelate + succinate [RHEA:22608]
  Cofactors: Zn(2+), Co(2+)
  Function: Catalyzes the hydrolysis of N-succinyl-L,L-diaminopimelic acid (SDAP), forming succinate and LL-2,6-diaminopimelate (DAP), an intermediate involved in the bacterial biosynthesis of lysine and meso-diaminopimelic acid, an essential component of bacterial cell walls.
  Evidence for the pathway: by sequence model

Sub-pathway: DL-2,6-diaminopimelate from LL-2,6-diaminopimelate
Step 1 of 1: Diaminopimelate epimerase, gene dapF (PLES_56731), UniProt B7V5G9, EC 5.1.1.7
  (2S,6S)-2,6-diaminopimelate = meso-2,6-diaminopimelate [RHEA:15393]
  Location: Cytoplasm
  Evidence for the pathway: by sequence model
